3-methylcholanthrylene
Homo sapiens, Comparative Toxicogenomics Database, MeSH C051446

3-methylcholanthrylene results in increased expression of mRNA:
- WAPL (PMID 15797623)

Interactions in context:
- alpha-naphthoflavone promotes the reaction [3-methylcholanthrylene results in increased expression of WAPL mRNA] (PMID 15797623)
